eriocitrin
Homo sapiens, Comparative Toxicogenomics Database, MeSH C114706

Eriocitrin results in increased expression of protein:
- BAX, CASP7, CASP9 (PMID 34724282)

Eriocitrin results in decreased expression of protein:
- BCL2, CCND1, PCNA (PMID 34724282)

Eriocitrin results in decreased phosphorylation of protein:
- JAK2, SRC, STAT3 (PMID 34724282)

Eriocitrin results in increased phosphorylation of protein:
- MAPK8 (PMID 34724282)

Interactions in context:
- Acetylcysteine inhibits the reaction [eriocitrin results in increased phosphorylation of MAPK8 protein] (PMID 34724282)

Effects on cell and tissue processes:
- eriocitrin results in increased apoptotic process, in MCF-7 Cells (PMID 34724282)
- eriocitrin results in decreased cellular metabolic process, in MCF-7 Cells (PMID 34724282)
- eriocitrin affects glutathione metabolic process, in MCF-7 Cells (PMID 34724282)
- [eriocitrin affects glutathione metabolic process] which results in decreased abundance of Glutathione, in MCF-7 Cells (PMID 34724282)
- eriocitrin affects lipid catabolic process, in MCF-7 Cells (PMID 34724282)
- [eriocitrin affects lipid catabolic process] which results in increased abundance of Thiobarbituric Acid Reactive Substances, in MCF-7 Cells (PMID 34724282)
- eriocitrin results in increased nuclear fragmentation involved in apoptotic nuclear change, in MCF-7 Cells, Cell Nucleus (PMID 34724282)
- eriocitrin affects reactive oxygen species metabolic process, in MCF-7 Cells (PMID 34724282)
- [eriocitrin affects reactive oxygen species metabolic process] which results in increased abundance of Reactive Oxygen Species, in MCF-7 Cells (PMID 34724282)
- eriocitrin affects regulation of mitochondrial membrane potential, in MCF-7 Cells, Mitochondria (PMID 34724282)
